Left side:
- cyclo(L-tryptophyl-L-alanyl): CHEBI:193002; formula C14H15N3O2, charge 0; SMILES C[C@@H]1NC(=O)[C@H](Cc2c[nH]c3ccccc23)NC1=O
- dimethylallyl diphosphate [prenyl diphosphate(3−)]: CHEBI:57623; formula C5H9O7P2, charge -3; SMILES CC(C)=CCOP(=O)([O-])OP(=O)([O-])[O-]
Right side:
- preechinulin: CHEBI:193003; formula C19H23N3O2, charge 0; SMILES C=CC(C)(C)c1[nH]c2ccccc2c1C[C@@H]1NC(=O)[C@H](C)NC1=O
- diphosphate [diphosphate(3−)]: CHEBI:33019; formula HO7P2, charge -3; SMILES O=P([O-])([O-])OP(=O)([O-])O
Reaction SMILES (left to right): C[C@@H]1NC(=O)[C@H](CC2=CNC3=CC=CC=C23)NC1=O.CC(C)=CCOP(=O)([O-])OP(=O)([O-])[O-]>>C=CC(C)(C)C1=C(C[C@@H]2NC(=O)[C@H](C)NC2=O)C2=CC=CC=C2N1.O=P([O-])([O-])OP(=O)([O-])O
Status: approved, chemically balanced.

Enzymes curated in Swiss-Prot (3 proteins, 3 organisms):
- Aspergillus ruber (Eurotium rubrum): echPT1, Echinulin prenyltransferase 1 (A0A2D1VNJ8; physiological direction left-to-right; experimental; PMID:29072465, PMID:33381959)
- Aspergillus ruber (strain CBS 135680): echPT1, Echinulin prenyltransferase 1 (A0A017SP50; physiological direction left-to-right; experimental; PMID:29072465, PMID:33381959)
- Aspergillus cristatus (Chinese Fuzhuan brick tea-fermentation fungus) (Eurotium cristatum): criA, Reverse prenyltransferase criA (A0A1E3B0T7; physiological direction left-to-right; by similarity)

Literature: PMID:29072465, PMID:33381959

These participants make up RHEA:73767: cyclo(L-tryptophyl-L-alanyl) + dimethylallyl diphosphate = preechinulin + diphosphate
